MNXR194856: kievitone hydratase

Reaction: Xanthohumol hydrate = xanthohumol + H2O
Mass and charge balanced.
EC numbers: 4.2.1.95 (kievitone hydratase)

The same reaction in each source database:
- SABIO-RK 15411: H2O + Xanthohumol = Xanthohumol hydrate
